Pathway figure: Systems and synthetic biology approaches in understanding biological oscillators
Paper: PMC5987207
Automatic matches of the figure's words to Homo sapiens gene names (unchecked): WEE1, MALL, MAL, APC, CND
